MNXR168347: reaction in the MetaNetX namespace

Reaction: oxidized [electron-transfer flavoprotein] + hexadecanoyl-CoA = reduced [electron-transfer flavoprotein] + (2E)-hexadecenoyl-CoA
Not balanced or not checked.

The same reaction in each source database:
- Rhea 43448: oxidized [electron-transfer flavoprotein] + hexadecanoyl-CoA + H(+) = (2E)-hexadecenoyl-CoA + reduced [electron-transfer flavoprotein]
